Ilf2: innate immunity interactions
Curated in InnateDB. Organism: Mus musculus.

- Eed interacts with Ilf2 (physical association). coimmunoprecipitation, stem cell, embryo, PMID 24457600; affinity chromatography technology, PMID 24457600